Ligand: Glyburide
Organism: Homo sapiens

Receptors in cell-cell communication lists:
1. ABCA1 (Phospholipid-transporting ATPase ABCA1): listed by MetaLinksDB; metabolite inhibition; score 964
2. ABCC1 (ATP-binding cassette sub-family C member 1): listed by MetaLinksDB; metabolite inhibition; score 957
3. CFTR (Cystic fibrosis transmembrane conductance regulator): listed by MetaLinksDB; metabolite inhibition; score 989
4. KCNH2 (Voltage-gated inwardly rectifying potassium channel KCNH2): listed by MetaLinksDB; metabolite inhibition; score 700
5. KCNJ1 (ATP-sensitive inward rectifier potassium channel 1): listed by MetaLinksDB; metabolite inhibition; score 826
6. KCNJ11 (ATP-sensitive inward rectifier potassium channel 11): listed by MetaLinksDB; metabolite inhibition; score 996
7. KCNJ5 (G protein-activated inward rectifier potassium channel 4): listed by MetaLinksDB; metabolite inhibition; score 816
8. KCNJ8 (ATP-sensitive inward rectifier potassium channel 8): listed by MetaLinksDB; metabolite inhibition; score 943
9. TBXA2R (Thromboxane A2 receptor): listed by MetaLinksDB; metabolite binding; score 921; metabolite inhibition
10. TRPM4 (Transient receptor potential cation channel subfamily M member 4): listed by MetaLinksDB; metabolite inhibition; score 918